Reactions of a LIPID MAPS pathway map (mouse):

Serine + Palmitoyl-CoA => 3-keto-sphinganine; enzyme: Sptlc1/Sptlc2
3-keto-sphinganine => Sphinganine + (unlabelled junction in the map); enzyme: Fvt1
Sphinganine => Sphinganine-P; enzyme: Sphk1/Sphk2
Sphinganine-P => hexadecanal + Ethanolamine-P; enzyme: Sgpl1
C26DH Cer => DH Ceramide-P; enzyme: Cerk
C26DH Cer => C26DH Sphingomyelin; enzyme: Tmem23
C26DH Cer => C26DH GlcCer; enzyme: Ugcg
C26DH Cer => DH Gal Ceramide; enzyme: Ugt8a
C26DH Cer => C26 Cer; enzyme: Degs1/Degs2
C26 Cer => C26 CerP; enzyme: Cerk
C26 Cer => Gal Ceramide; enzyme: Ugt8a, Ugt8a
C26 Cer => C26 GlcCer; enzyme: Ugcg
C26DH Sphingomyelin => C26DH Cer; enzyme: Smpd1
C26 Sphingomyelin => C26 Cer; enzyme: Smpd1
C26 Cer => Sphingosine; enzyme: Asah1
Sphingosine-P => hexadecanal + Ethanolamine-P; enzyme: Sgpl1
Sphingosine => Sphingosine-P; enzyme: Sphk1/Sphk2
Sphingosine-P => Sphingosine; enzyme: Ppap2a/Ppap2b/Ppap2c
(unlabelled junction in the map) => C26DH Cer; enzyme: Lass3
(unlabelled junction in the map) => (unlabelled junction in the map)
C26 Cer => C26 Sphingomyelin; enzyme: Tmem23

The entry described above is Sphingolipid pathway (C26:2 N-acyl substituent) (Sphpathway26_2).